Potassium Chloride
Torpedo marmorata, Comparative Toxicogenomics Database, MeSH D011189

Potassium Chloride results in increased activity of protein:
- ACHE (PMID 3075)
